Curated chemical-gene interactions, Comparative Toxicogenomics Database
Organism: Ovis aries

The compound results in increased expression of protein:
- POMC (PMID 22374755)

Compound: Fluoxetine (MeSH D005473)
